Relations of Homo sapiens CSNK1G3 in PhosphoSitePlus, through Pathway Commons

CSNK1G3 controls phosphorylation of LRP6 [PMID 14731402, 16341016, 16341017, 16890161, 17569865, 18772438 and 29 more]; LYN [PMID 17192257, 18088087, 18669648, 18691976, 19369195, 19415658 and 38 more]; SNCA [PMID 32461689, 37252975].